A KEGG module

[Required orthologs, block by block]
1) complex of ascorbate PTS system EIIA or EIIAB component (ulaC, sgaA, K02821) + ascorbate PTS system EIIB component (ulaB, sgaB, K02822) + ascorbate PTS system EIIC component (ulaA, sgaT, K03475) Genes: E. coli ulaC, ulaB, ulaA.

[Logical definition]
K02821+K02822+K03475

This module is PTS system, ascorbate-specific II component.
KEGG module M00283
Class: Structural complex > Environmental information processing > Phosphotransferase system (PTS)
This entry has been withdrawn from the current release.

[Pathways]
Ascorbate and aldarate metabolism
Phosphotransferase system (PTS)
